EC 1.14.11.13: gibberellin 2beta-dioxygenase (BRENDA) (part 2 of 2)
Reaction: gibberellin 1 + 2-oxoglutarate + O2 = 2beta-hydroxygibberellin 1 + succinate + CO2

Protein in Vigna angularis: cultivar Dainagon [Park 2005a, Park 2005b]; studied in [Sekimoto 2006]
Substrates and products in Vigna angularis: 16,17-dihydro gibberellin 4 + 2-oxoglutarate + O2 -> 16,17-dihydro gibberellin 34 + succinate + CO2 [Park 2005a]; gibberellin 1 + 2-oxoglutarate + O2 -> 2beta-hydroxygibberellin 1 + succinate + CO2 [Park 2005a, Park 2005b, Sekimoto 2006]; gibberellin 20 + 2-oxoglutarate + O2 -> 2beta-hydroxygibberellin 20 + succinate + CO2 [Park 2005a]; gibberellin 4 + 2-oxoglutarate + O2 -> 2beta-hydroxygibberellin 4 + succinate + CO2 [Park 2005a]; gibberellin 4 methyl-ester + 2-oxoglutarate + O2 -> gibberellin 34 methyl-ester + succinate + CO2 [Park 2005a]; gibberellin 9 + 2-oxoglutarate + O2 -> 2beta-hydroxygibberellin 9 + succinate + CO2 [Park 2005a]; ADGAHGVYCFADDGYAIFCGAAGAE + ? -> ? [Sekimoto 2006]; gibberellin 4 + 2-oxoglutarate + O2 -> gibberellin 34 + succinate + CO2 [Sekimoto 2006]
Metals and ions in Vigna angularis: Fe2+ (necessary for enzyme activity) [Park 2005a]; Co2+ (1 mM, activating effect in combination with 2-oxoglutarate) [Park 2005b]; Fe2+ (1 mM, increases activity, in combination with 2-oxoglutarate) [Park 2005b]; Co2+ [Sekimoto 2006]; Fe2+ [Sekimoto 2006]
Activators (+) in Vigna angularis: 2-oxoglutarate [Park 2005b]; the combination of 1 mM 2-oxoglutarate and 4 mM ascorbate increases activity [Park 2005b]; ascorbic acid [Sekimoto 2006]
Inhibitors (-) in Vigna angularis: Co2+ [Park 2005a]; gibberellin 3 (inhibits oxidation of 16,17-dihydro gibberellin 4) [Park 2005a]; gibberellin 4 methyl ester (inhibits oxidation of 16,17-dihydro gibberellin 4) [Park 2005a]; gibberellin 1 (50% inhibition at 2-10 nmol) [Park 2005b]; gibberellin 3 (50% inhibition at 2-10 nmol) [Park 2005b]; gibberellin 4 (50% inhibition at 0.2-0.3 nmol) [Park 2005b]; gibberellin 9 (50% inhibition at 11 nmol) [Park 2005b]
Source tissue in Vigna angularis: hypocotyl [Park 2005a]; seedling [Park 2005a, Park 2005b]
pI in Vigna angularis: 7.5-9 (isoelectrofocusing) [Park 2005b]
Cloning in Vigna angularis: expressed in Escherichia coli [Park 2005a]
Purification in Vigna angularis: glutathione Sepharose 4B column chromatography [Park 2005a]; Sephadex G-25 column chromatography and Superdex G-25 column chromatography, Mini S column chromatography and gel filtration chromatography [Park 2005b]
Names used in Vigna angularis: GA2ox [Park 2005a]; gibberellin 2-oxidase [Park 2005a, Park 2005b]; GA 2-ox [Sekimoto 2006]; GA 2-oxidase A1 [Sekimoto 2006]

Protein in Brassica napus: studied in [Yan 2017]; A0A0E3Z6B5 [Yan 2021]
Function in Brassica napus: physiological function (BnGA2ox2 regulates stem elongation and chlorophyll and anthocyanin accumulation. Overexpression of the enzyme (BnGA2ox2) causes dwarfism and increased chlorophyll and anthocyanin accumulation) [Yan 2021]
Source tissue in Brassica napus: cotyledon (BnGA2ox6 transcript is present at the highest levels in siliques and flowers, followed by the leaves and stems, while expressed at comparatively low levels in other plant organs) [Yan 2017]; flower (BnGA2ox6 transcript is present at the highest levels in siliques and flowers, followed by the leaves and stems, while expressed at comparatively low levels in other plant organs) [Yan 2017]; hypocotyl (BnGA2ox6 transcript is present at the highest levels in siliques and flowers, followed by the leaves and stems, while expressed at comparatively low levels in other plant organs) [Yan 2017]; leaf (BnGA2ox6 transcript is present at the highest levels in siliques and flowers, followed by the leaves and stems, while expressed at comparatively low levels in other plant organs) [Yan 2017]; radicle (BnGA2ox6 transcript is present at the highest levels in siliques and flowers, followed by the leaves and stems, while expressed at comparatively low levels in other plant organs) [Yan 2017]; root (BnGA2ox6 transcript is present at the highest levels in siliques and flowers, followed by the leaves and stems, while expressed at comparatively low levels in other plant organs) [Yan 2017]; silique (BnGA2ox6 transcript is present at the highest levels in siliques and flowers, followed by the leaves and stems, while expressed at comparatively low levels in other plant organs) [Yan 2017]; stem (BnGA2ox6 transcript is present at the highest levels in siliques and flowers, followed by the leaves and stems, while expressed at comparatively low levels in other plant organs) [Yan 2017]; cotyledon [Yan 2021]; flower (highest transcript abundance is in the silique, followed by the flower and leaves) [Yan 2021]; hypocotyl [Yan 2021]; leaf (highest transcript abundance is in the silique, followed by the flower and leaves) [Yan 2021]; radical leaf [Yan 2021]; root [Yan 2021]; silique (highest transcript abundance is in the silique, followed by the flower and leaves) [Yan 2021]; stem [Yan 2021]
Cloning in Brassica napus: ectopic expression of GA 2-oxidase 6 from Brassica napus L. causes dwarfism, late flowering and enhanced chlorophyll accumulation in Arabidopsis thaliana [Yan 2017]
Application in Brassica napus: agriculture (the enzyme (BnGA2ox2) is a new candidate gene for breeding dwarf varieties of rapeseed) [Yan 2021]
Names used in Brassica napus: GA 2-oxidase 6 [Yan 2017]; BnGA2ox2 [Yan 2021]; gibberellin 2-oxidase [Yan 2021]

Protein in Phaseolus coccineus: runner bean [Sakamoto 2001]; studied in [Solfanelli 2005]; isoform PcGA2ox1 [Appleford 2007]; GA2OX1 (Q9XG83) (isoform PcGA2ox1) [Dijkstra 2008]
Substrates and products in Phaseolus coccineus: gibberellin 20 + 2-oxoglutarate + O2 -> gibberellin 1 + succinate + CO2 [Solfanelli 2005]; gibberellin 20 + 2-oxoglutarate + O2 -> gibberellin 5 + succinate + CO2 [Solfanelli 2005]; no conversion of gibberellin 1 to gibberellin 8 [Solfanelli 2005]; gibberellin 1 + 2-oxoglutarate + O2 -> gibberellin 8 + succinate + CO2 [Dijkstra 2008]; gibberellin 4 + 2-oxoglutarate + O2 -> gibberellin 34 + succinate + CO2 [Dijkstra 2008]
Source tissue in Phaseolus coccineus: cotyledon [Solfanelli 2005]; seed (in the suspensor neck region from the late globular stage up to the heart stage) [Solfanelli 2005]
Variants in Phaseolus coccineus: ectopic expression of gibberllin 2-oxidase in wheat decreases the content of bioactive gibberellins and produces a range of dwarf plants with different degrees of severity. The dwarf phenotype is stably inherited over at least four generations and includes dark-green leaves, increasing tillering and, in severe cases, a prostrate growth habit. Expression of gibberlic acid biosynthesis genens TaGA20ox1 and TaGA3ox2 is up-regulated ant that of two alpha-amylase genes down-regulated in scutella of semi-dwarf lines. The phenotypes are restored to normal by application of gibberellin 3 [Appleford 2007]; expression of isoform PcGA2ox1 in Solanum melanocerasum and Solanum nigrum results in transgenic plants with a range of dwarf phenotypes associated with a severe reduction in the concentrations of biologically active gibberellins 1 and 4. Flowering and fruit development are unaffected. Transgenic plants contain greater concentrations of chlorophyll b and total chlorophyll, although chlorophyll a and carotenoid contents are reduced [Dijkstra 2008]
Cloning in Phaseolus coccineus: GA 2-oxidase cDNA cloned by functional screening [Sakamoto 2001]; expressed in Escherichia coli [Solfanelli 2005]; ectopic expression in Triticum aestivum [Appleford 2007]; expression in Solanum melanocerasum and Solanum nigrum [Dijkstra 2008]
Application in Phaseolus coccineus: agriculture (ectopic expression of gibberllin 2-oxidase in wheat decreases the content of bioactive gibberellins and produces a range of dwarf plants with different degrees of severity. The dwarf phenotype is stably inherited over at least four generations and includes dark-green leaves, increasing tillering and, in severe cases, a prostrate growth habit. Expression of gibberlic acid biosynthesis genens TaGA20ox1 and TaGA3ox2 is up-regulated ant that of two alpha-amylase genes down-regulated in scutella of semi-dwarf lines. The phenotypes are restored to normal by application of gibberellin 3) [Appleford 2007]; agriculture (expression of isoform PcGA2ox1 in Solanum melanocerasum and Solanum nigrum results in transgenic plants with a range of dwarf phenotypes associated with a severe reduction in the concentrations of biologically active gibberellins 1 and 4. Flowering and fruit development are unaffected. Transgenic plants contain greater concentrations of chlorophyll b and total chlorophyll, although chlorophyll a and carotenoid contents are reduced) [Dijkstra 2008]
Names used in Phaseolus coccineus: GA2ox [Solfanelli 2005]; gibberellin 2-oxidase [Solfanelli 2005]

Protein in Artocarpus altilis: A0A0U2ZR03, A0A0U2ZSW3, A0A0U3A4D6, A0A0U3A740 (A0A0U2ZR03: cultivar Cannonball; A0A0U2ZSW3: cultivar Cannonball; A0A0U3A4D6: cultivar Cannonball; A0A0U3A740: cultivar Cannonball) [Zhou 2016]
Function in Artocarpus altilis: physiological function (the function of the enzyme is discussed with particular reference to their role in stem elongation and involvement in abiotic stress response in breadfruit) [Zhou 2016]
Expression in Artocarpus altilis: down-regulated (down-regulated under salt stress) [Zhou 2016]; up-regulated (treatments of drought or high salinity increase the expression) [Zhou 2016]
Source tissue in Artocarpus altilis: flower (transcript is predominantly expressed in roots and flowers, and displays very low expression in leaves and stems) [Zhou 2016]; flower (transcripts are detected in all plant organs, but exhibit highest level in source leaves and stems) [Zhou 2016]; leaf (transcript is predominantly expressed in roots and flowers, and displays very low expression in leaves and stems) [Zhou 2016]; leaf (transcripts are detected in all plant organs, but exhibit highest level in source leaves and stems) [Zhou 2016]; root (transcript is predominantly expressed in roots and flowers, and displays very low expression in leaves and stems) [Zhou 2016]; root (transcripts are detected in all plant organs, but exhibit highest level in source leaves and stems) [Zhou 2016]; stem (transcript is predominantly expressed in roots and flowers, and displays very low expression in leaves and stems) [Zhou 2016]; stem (transcripts are detected in all plant organs, but exhibit highest level in source leaves and stems) [Zhou 2016]
Names used in Artocarpus altilis: AaGA2ox1 [Zhou 2016]; AaGA2ox2 [Zhou 2016]; AaGA2ox3 [Zhou 2016]; AaGA2ox4 [Zhou 2016]; gibberellin 2-oxidase 1 [Zhou 2016]; gibberellin 2-oxidase 2 [Zhou 2016]; gibberellin 2-oxidase 3 [Zhou 2016]; gibberellin 2-oxidase 4 [Zhou 2016]

Protein in Citrus unshiu: A0A169TE53, A0A169TE93, A0A169TEB4 (A0A169TE53: Marc.; A0A169TE93: Marc.; A0A169TEB4: Marc.) [Kotoda 2017]
Function in Citrus unshiu: physiological function (CuGA2ox4 and CuGA20ox1 act in concert to regulate the accumulation of active gibberellins in fruit at the maturing stage) [Kotoda 2017]; physiological function (the enzyme shows gibberellin inactivating activity. Gibberellin 2-oxidase genes from Satsuma mandarin (Citrus unshiu Marc.) cause late flowering and dwarfism in transgenic Arabidopsis) [Kotoda 2017]
Source tissue in Citrus unshiu: exocarp (the enzyme (CuGA2ox4) is expressed in peel in December) [Kotoda 2017]; flower bud (the enzyme (CuGA2ox2/3) is expressed in in November) [Kotoda 2017]; flower bud (the transcript of CuGA2ox8 accumulates mainly in new leaves and flower buds in the adult phase) [Kotoda 2017]; juice vesicle (the enzyme (CuGA2ox2/3) is expressed in in November) [Kotoda 2017]; juice vesicle (the enzyme (CuGA2ox4) is expressed in juice sacs in November and December) [Kotoda 2017]; seed (the enzyme (CuGA2ox2/3) is highly expressed) [Kotoda 2017]; seed (the transcript of CuGA2ox8 accumulates mainly in new leaves and flower buds in the adult phase) [Kotoda 2017]; stem (the transcript of CuGA2ox8 accumulates in the juvenile phase) [Kotoda 2017]
Names used in Citrus unshiu: CuGA2ox2/3 [Kotoda 2017]; CuGA2ox4 [Kotoda 2017]; CuGA2ox8 [Kotoda 2017]; GA 2-oxidase [Kotoda 2017]; gibberellin 2-oxidase [Kotoda 2017]

Protein in Solanum lycopersicum: GA2ox2 (A0FK57) (isoform SlGA2ox2) [Xiao 2007]; LOC101263073 (A0A3Q7F6V4) [Schrager-Lavelle 2019]
Function in Solanum lycopersicum: malfunction (mutation responsible for the internode elongation phenotype is mapped to GA2oxidase 7) [Schrager-Lavelle 2019]
Source tissue in Solanum lycopersicum: flower (main expression) [Xiao 2007]; fruit (immature fruit, minor expression) [Xiao 2007]; leaf (minor expression) [Xiao 2007]; root (minor expression) [Xiao 2007]; stem (minor expression) [Xiao 2007]
Subunits in Solanum lycopersicum: x * 36040, calculated [Xiao 2007]
Molecular weight in Solanum lycopersicum: 36040 Da (x * 36040, calculated) [Xiao 2007]
pI in Solanum lycopersicum: 5.8 (calculated) [Xiao 2007]
Names used in Solanum lycopersicum: GA2ox7 [Schrager-Lavelle 2019]; GA2oxidase 7 [Schrager-Lavelle 2019]; Solyc02g080120 [Schrager-Lavelle 2019]

Protein in Malus domestica: cultivar Fuji on rootstock Malus prunifolia [Zhao 2009]
Substrates and products in Malus domestica: gibberellin 1 + 2-oxoglutarate + O2 -> gibberellin 8 + succinate + CO2 + H2O (100 mM Tris-HCl, pH 7.5, 5 mM 2-oxoglutarate, 5 mM ascorbate, 0.5 mM FeSO4, overnight incubation with 2H2-labeled substrates at 30°C) [Zhao 2009]; gibberellin 4 + 2-oxoglutarate + O2 -> gibberellin 34 + succinate + CO2 + H2O (100 mM Tris-HCl, pH 7.5, 5 mM 2-oxoglutarate, 5 mM ascorbate, 0.5 mM FeSO4, overnight incubation with 2H2-labeled substrates at 30°C) [Zhao 2009]
Source tissue in Malus domestica: flower (highest expression) [Zhao 2009]; flower bud (low expression) [Zhao 2009]; seed (relatively strong expression in immature and low expression in mature seeds) [Zhao 2009]; shoot (very low expression in apical shoot) [Zhao 2009]
Variants in Malus domestica: fusion enzyme MdGA2ox1-MBP [Zhao 2009]
Molecular weight in Malus domestica: 1339 bp, 1014 open reading frame encodes a putative protein of 334 amino acids [Zhao 2009]
Cloning in Malus domestica: rapid amplification of cDNA ends, expression vector produced by PCR, inserted into PMD 18 T-Simple Vector, inserted into pMAL-c2x vector, transformed and expressed in Escherichia coli Tb1 [Zhao 2009]
Purification in Malus domestica: Escherichia coli cells with recombinant enzyme grown at 37°C, harvested and suspended in lysis buffer (100 mM Tris-HCl, pH 7.5), sonication in ice water, centrifuged, supernatant collected and stored at -80°C for enzyme activity assays [Zhao 2009]
Names used in Malus domestica: gibberellin 2-oxidase [Zhao 2009]; MdGA2ox1 (class one using C19-gibberellins as substrates) [Zhao 2009]

Protein in Cucurbita maxima: developing pumpkin embryos [Frisse 2003]; studied in [Radi 2006]
Natural substrates and products in Cucurbita maxima: gibberellin 1 + 2-oxoglutarate + O2 -> 2beta-hydroxygibberellin 1 + succinate + CO2 (inactivates hormonal function of giberellins) [Frisse 2003]
Substrates and products in Cucurbita maxima: gibberellin 1 + 2-oxoglutarate + O2 -> 2beta-hydroxygibberellin 1 + succinate + CO2 [Frisse 2003]; gibberellin 4 + 2-oxoglutarate + O2 -> gibberellin 34 + succinate + CO2 [Radi 2006]
Source tissue in Cucurbita maxima: endosperm [Frisse 2003]; plant [Radi 2006]
Cloning in Cucurbita maxima: expressed in Arabidopsis thaliana [Radi 2006]
Names used in Cucurbita maxima: GA 2beta,3beta-hydroxylase [Frisse 2003]; GA 2-oxidase1 [Radi 2006]; gibberellin 2-oxidase [Radi 2006]

Protein in Poa pratensis: A0A173DUL0 (L. cv. Baron) [Tan 2018]
Function in Poa pratensis: physiological function (overexpression of PpGA2ox in Arabidopsis leads to gibberellin-deficiency leading to dwarf phenotype, delayed flowering time, and increased chlorophyll content) [Tan 2018]
Expression in Poa pratensis: up-regulated (expression of PpGA2ox can be up-regulated by 10 microM gibberellic acid, 0.005 mM methyl jasmonate, or 0.1 mM indole-3-acetic acid. In addition, its native promoter can drive GUS expression in both leaf apex and shoot apical region) [Tan 2018]
Localisation in Poa pratensis: cytoplasm [Tan 2018]; nucleus [Tan 2018]
Source tissue in Poa pratensis: leaf [Tan 2018]; shoot [Tan 2018]
Names used in Poa pratensis: gibberellin 2-oxidase [Tan 2018]; PpGA2ox [Tan 2018]

Protein in Triticum aestivum: studied in [Buss 2020, Ford 2018]
Natural substrates and products in Triticum aestivum: gibberellin 12 + 2-oxoglutarate + O2 -> gibberellin 110 + succinate + CO2 [Ford 2018]
Function in Triticum aestivum: physiological function (gibberellin GA2oxidaseA13 is involved in Rht12 dwarfism of wheat) [Buss 2020]; physiological function (the enzyme (GA2oxA9) metabolizes gibberellin biosynthetic intermediates into inactive products, effectively reducing the amount of bioactive gibberellin) [Ford 2018]
Expression in Triticum aestivum: up-regulated (Rht18 semidwarfism is associated with increased expression of GA2oxA9) [Ford 2018]
Names used in Triticum aestivum: GA2oxA13 [Buss 2020]; gibberellin GA2oxidaseA13 [Buss 2020]; GA2-oxidaseA9 [Ford 2018]; GA2oxA9 [Ford 2018]

Protein in Panicum virgatum: studied in [Wuddineh 2015]
Expression in Panicum virgatum: up-regulated (overexpression of two gibberellin 2beta-dioxygenase genes, that is PvGA2ox5 and PvGA2ox9, results in characteristic gibberellin-deficient phenotypes with dark-green leaves and modified plant architecture. The changes in plant morphology appear to be associated with GA2ox transcript abundance. Exogenous application of GA rescues the GA-deficient phenotypes in transgenic lines. Transgenic semi-dwarf lines display increased tillering and reduced lignin content, and the syringyl/guaiacyl lignin monomer ratio accompanied by the reduced expression of lignin biosynthetic genes compared to nontransgenic plants. A moderate increase in the level of glucose release in these transgenic lines might be attributed to reduced biomass recalcitrance as a result of reduced lignin content and lignin composition. Overexpression of GA2ox genes in switchgrass is a feasible strategy to improve plant architecture and reduce biomass recalcitrance for biofuel) [Wuddineh 2015]
Cloning in Panicum virgatum: PvGA2ox5b and PvGA2ox9a are cloned from cDNA and constitutively overexpressed in switchgrass under the control of maize ubiquitin promoter [Wuddineh 2015]
Application in Panicum virgatum: biofuel production (overexpression of GA2ox genes in switchgrass is a feasible strategy to improve plant architecture and reduce biomass recalcitrance for biofuel) [Wuddineh 2015]
Names used in Panicum virgatum: GA2ox [Wuddineh 2015]; gibberellin 2-oxidase [Wuddineh 2015]; PvGA2ox5b [Wuddineh 2015]; PvGA2ox9a [Wuddineh 2015]

Protein in Rumex palustris: studied in [Benschop 2006]
Substrates and products in Rumex palustris: gibberellin 1 + 2-oxoglutarate + O2 -> gibberellin 8 + succinate + CO2 [Benschop 2006]
Source tissue in Rumex palustris: leaf [Benschop 2006]; petiole [Benschop 2006]
Names used in Rumex palustris: GA 2-oxidase [Benschop 2006]; GA2ox [Benschop 2006]; gibberellin 2-oxidase [Benschop 2006]

Protein in Jatropha curcas: studied in [Hu 2017]
Function in Jatropha curcas: physiological function (when JcGA2ox6 was overexpressed in Jatropha, the transgenic plants exhibit a dwarf phenotype with dark-green leaves and smaller inflorescences, flowers, fruits and seeds. Flowering time of Jatropha was not affected by overexpression of JcGA2ox6) [Hu 2017]
Source tissue in Jatropha curcas: flower (JcGA2ox6 is expressed in all tissues of adult Jatropha, with the highest expression level in male flowers and the lowest expression level in young leaves) [Hu 2017]; leaf (JcGA2ox6 is expressed in all tissues of adult Jatropha, with the highest expression level in male flowers and the lowest expression level in young leaves) [Hu 2017]
Cloning in Jatropha curcas: overexpression in Arabidopsis and in Jatropha [Hu 2017]
Names used in Jatropha curcas: gibberellin 2-oxidase 6 [Hu 2017]; JcGA2ox6 [Hu 2017]

Protein in Solanum tuberosum: GA2ox1 (A7LCJ5) (isoform StGA2ox1) [Kloosterman 2007]
Natural substrates and products in Solanum tuberosum: role of isoform GA2ox1 in early tuber initiation by modifying gibberelic acid levels in the subapical stolon region [Kloosterman 2007]
Source tissue in Solanum tuberosum: stolon (GA2ox1 is predominantly expressed in the subapical region of the stolon and growing tuber) [Kloosterman 2007]; tuber (isoform GA2ox1 is upregulated during the early stages of tuber development prior to visible swelling. It is predominantly expressed in the subapical region of the stolon and growing tuber) [Kloosterman 2007]
Variants in Solanum tuberosum: isoform GA2ox1 overexpressing transformants exhibit a dwarf phenotype, reduced stolon growth and earlier in vitro tuberization. Transgenic plants with reduced expression of GA2ox1 show normal growth, an altered stolon swelling phenotype, and delayind in vitro tuberization. tubers of Ga2ox1 suppression clones contain increased levels of gibberllin 20 [Kloosterman 2007]
Cloning in Solanum tuberosum: overexpression in Solanum tuberosum [Kloosterman 2007]

Protein in Spinacia oleracea: studied in [Lee 2005]
Substrates and products in Spinacia oleracea: gibberellin 12 + 2-oxoglutarate + O2 => gibberellin 110 + succinate + CO2 [Lee 2005]; gibberellin 53 + 2-oxoglutarate + O2 => gibberellin 97 + succinate + CO2 [Lee 2005]
Cloning in Spinacia oleracea: expressed in Nicotiana sylvestris [Lee 2005]
Names used in Spinacia oleracea: GA 2-oxidase3 [Lee 2005]

Protein in Populus sp.: dwarf transgenic hybrid poplar, Populus tremula x Populus alba [Busov 2003]
Natural substrates and products in Populus sp.: gibberellin 1 + 2-oxoglutarate + O2 -> 2beta-hydroxygibberellin 1 + succinate + CO2 (major gibberellin catabolic enzyme) [Busov 2003]
Substrates and products in Populus sp.: gibberellin 1 + 2-oxoglutarate + O2 -> 2beta-hydroxygibberellin 1 + succinate + CO2 [Busov 2003]
Application in Populus sp.: agriculture (creation of dwarf plants) [Busov 2003]

Protein in Nicotiana tabacum: GA2ox1 (Q75V70) (gibberellin catabolism gene GA2ox3, subject to positive feedback regulation and sensitive to low gibberellin concentration; GA2ox1 (Q75V70): gibberellin catabolism gene GA2ox1, subject to positive feedback regulation and sensitive to high gibberellin concentrations) [Gallego-Giraldo 2008]
Natural substrates and products in Nicotiana tabacum: enzyme seems to play a predominant role in gibberellin homeostasis under mild gibberellin variations, but not under large gibberellin changes [Gallego-Giraldo 2008]; GA2ox3 seems to play a predominant role in gibberellin homeostasis under mild gibberellin variations, but not under large gibberellin changes [Gallego-Giraldo 2008]

Protein in Arabidopsis sp.: studied in [Sakamoto 2001]
Cloning in Arabidopsis sp.: 3 GA 2-oxidase cDNAs cloned by database screening [Sakamoto 2001]

References:
[Sakamoto 2001] Sakamoto, T.; Kobayashi, M.; Itoh, H.; Tagiri, A.; Kayano, T.; Tanaka, H.; Iwahori, S.; Matsuoka, M. Expression of a gibberellin 2-oxidase gene around the shoot apex is related to phase transition in rice (2001), Plant Physiol., 125, 1508-1516.
[Frisse 2003] Frisse, A.; Pimenta, M.J.; Lange, T. Expression studies of gibberellin oxidases in developing pumpkin seeds (2003), Plant Physiol., 131, 1220-1227.
[Busov 2003] Busov, V.B.; Meilan, R.; Pearce, D.W.; Ma, C.; Rood, S.B.; Strauss, S.H. Activation tagging of a dominant gibberellin catabolism gene (GA 2-oxidase) from poplar that regulates tree stature (2003), Plant Physiol., 132, 1283-1291.
[Park 2005a] Park, S.H.; Nakajima, M.; Sakane, M.; Xu, Z.J.; Tomioka, K.; Yamaguchi, I. Gibberellin 2-oxidases from seedlings of adzuki bean (Vigna angularis) show high gibberellin-binding activity in the presence of 2-oxoglutarate and Co2+ (2005), Biosci. Biotechnol. Biochem., 69, 1498-1507.
[Park 2005b] Park, S.H.; Nakajima, M.; Hasegawa, M.; Yamaguchi, I. Similarities and differences between the characteristics of gibberellin-binding protein and gibberellin 2-oxidases in adzuki bean (Vigna angularis) seedlings (2005), Biosci. Biotechnol. Biochem., 69, 1508-1514.
[Sekimoto 2006] Sekimoto, H.; Park, S.H.; Nakajima, M.; Yamaguchi, I.; Suzuki, Y. Identification of a peptide mimic of bioactive gibberellins with affinity to GA 2-oxidase (2006), Biosci. Biotechnol. Biochem., 70, 2004-2006.
[Solfanelli 2005] Solfanelli, C.; Ceron, F.; Paolicchi, F.; Giorgetti, L.; Geri, C.; Ceccarelli, N.; Kamiya, Y.; Picciarelli, P. Expression of two genes encoding gibberellin 2- and 3-oxidases in developing seeds of Phaseolus coccineus (2005), Plant Cell Physiol., 46, 1116-1124.
[Lee 2005] Lee, D.J.; Zeevaart, J.A. Molecular cloning of GA 2-oxidase3 from spinach and its ectopic expression in Nicotiana sylvestris (2005), Plant Physiol., 138, 243-254.
[Radi 2006] Radi, A.; Lange, T.; Niki, T.; Koshioka, M.; Lange, M.J. Ectopic expression of pumpkin gibberellin oxidases alters gibberellin biosynthesis and development of transgenic Arabidopsis plants (2006), Plant Physiol., 140, 528-536.
[Benschop 2006] Benschop, J.J.; Bou, J.; Peeters, A.J.; Wagemaker, N.; Guehl, K.; Ward, D.; Hedden, P.; Moritz, T.; Voesenek, L.A. Long-term submergence-induced elongation in Rumex palustris requires abscisic acid-dependent biosynthesis of gibberellin1 (2006), Plant Physiol., 141, 1644-1652.
[Xiao 2007] Xiao, J.H.; Zhang, J.H.; Zhang, Y.Y.; Wang, T.T.; Chen, R.G.; Li, H.X.; Ye, Z.B. Isolation and expression of GA 2-oxidase2 in tomato (2007), DNA Seq., 18, 474-479.
[Appleford 2007] Appleford, N.E.; Wilkinson, M.D.; Ma, Q.; Evans, D.J.; Stone, M.C.; Pearce, S.P.; Powers, S.J.; Thomas, S.G.; Jones, H.D.; Phillips, A.L.; Hedden, P.; Lenton, J.R. Decreased shoot stature and grain alpha-amylase activity following ectopic expression of a gibberellin 2-oxidase gene in transgenic wheat (2007), J. Exp. Bot., 58, 3213-3226.
[Gallego-Giraldo 2008] Gallego-Giraldo, L.; Ubeda-Tomas, S.; Gisbert, C.; Garcia-Martinez, J.L.; Moritz, T.; Lopez-Diaz, I. Gibberellin homeostasis in tobacco is regulated by gibberellin metabolism genes with different gibberellin sensitivity (2008), Plant Cell Physiol., 49, 679-690.
[Dijkstra 2008] Dijkstra, C.; Adams, E.; Bhattacharya, A.; Page, A.F.; Anthony, P.; Kourmpetli, S.; Power, J.B.; Lowe, K.C.; Thomas, S.G.; Hedden, P.; Phillips, A.L.; Davey, M.R. Over-expression of a gibberellin 2-oxidase gene from Phaseolus coccineus L. enhances gibberellin inactivation and induces dwarfism in Solanum species (2008), Plant Cell Rep., 27, 463-470.
[Kloosterman 2007] Kloosterman, B.; Navarro, C.; Bijsterbosch, G.; Lange, T.; Prat, S.; Visser, R.G.; Bachem, C.W. StGA2ox1 is induced prior to stolon swelling and controls GA levels during potato tuber development (2007), Plant J., 52, 362-373.
[Zhao 2009] Zhao, H.; Dong, J.; Wang, T. Function and expression analysis of gibberellin oxidases in apple (2009), Plant Mol. Biol. Rep., 28, 231-238.
[Wuddineh 2015] Wuddineh, W.A.; Mazarei, M.; Zhang, J.; Poovaiah, C.R.; Mann, D.G.; Ziebell, A.; Sykes, R.W.; Davis, M.F.; Udvardi, M.K.; Stewart, C.N. Identification and overexpression of gibberellin 2-oxidase (GA2ox) in switchgrass (Panicum virgatum L.) for improved plant architecture and reduced biomass ecalcitrance (2015), Plant Biotechnol. J., 13, 636-647 .
[Yan 2017] Yan, J.; Liao, X.; He, R.; Zhong, M.; Feng, P.; Li, X.; Tang, D.; Liu, X.; Zhao, X. Ectopic expression of GA 2-oxidase 6 from rapeseed (Brassica napus L.) causes dwarfism, late flowering and enhanced chlorophyll accumulation in Arabidopsis thaliana (2017), Plant Physiol. Biochem., 111, 10-19 .
[Zhou 2016] Zhou, Y.; Underhill, S.J. Breadfruit (Artocarpus altilis) gibberellin 2-oxidase genes in stem elongation and abiotic stress response (2016), Plant Physiol. Biochem., 98, 81-88 .
[Tan 2018] Tan, P.; Zhang, L.; Yin, S.; Teng, K. Heterologous expression of a novel Poa pratensis gibberellin 2-oxidase gene, PpGA2ox, caused dwarfism, late flowering, and increased chlorophyll accumulation in Arabidopsis (2018), Biol. Plant., 62, 462-470 .
[Hu 2017] Hu, Y.X.; Tao, Y.B.; Xu, Z.F. Overexpression of Jatropha gibberellin 2-oxidase 6 (JcGA2ox6) induces dwarfism and smaller leaves, flowers and fruits in Arabidopsis and Jatropha (2017), Front. Plant Sci., 8, 2103 .
[Kotoda 2017] Kotoda, N.; Matsuo, S.; Honda, I.; Yano, K.; Shimizu, T. Gibberellin 2-oxidase genes from Satsuma mandarin (Citrus unshiu Marc.) caused late flowering and dwarfism in transgenic Arabidopsis (2017), Hort. J., 86, 183-193 .
[Buss 2020] Buss, W.; Ford, B.A.; Foo, E.; Schnippenkoetter, W.; Borrill, P.; Brooks, B.; Ashton, A.R.; Chandler, P.M.; Spielmeyer, W. Overgrowth mutants determine the causal role of gibberellin GA2oxidaseA13 in Rht12 dwarfism of wheat (2020), J. Exp. Bot., 71, 7171-7178 .
[Yan 2021] Yan, J.; Xiang, F.; Yang, P.; Li, X.; Zhong, M.; He, R.; Li, X.; Peng, W.; Liu, X.; Zhao, X. Overexpression of BnGA2ox2, a rapeseed gibberellin 2-oxidase, causes dwarfism and increased chlorophyll and anthocyanin accumulation in Arabidopsis and rapeseed (2021), Plant Growth Regul., 93, 65-77 .
[Schrager-Lavelle 2019] Schrager-Lavelle, A.; Gath, N.N.; Devisetty, U.K.; Carrera, E.; Lopez-Diaz, I.; Blazquez, M.A.; Maloof, J.N. The role of a class III gibberellin 2-oxidase in tomato internode elongation (2019), Plant J., 97, 603-615 .
[Ford 2018] Ford, B.A.; Foo, E.; Sharwood, R.; Karafiatova, M.; Vrana, J.; MacMillan, C.; Nichols, D.S.; Steuernagel, B.; Uauy, C.; Dole?el, J.; Chandler, P.M.; Spielmeyer, W. Rht18 semidwarfism in wheat is due to increased GA 2-oxidase A9 expression and reduced GA content (2018), Plant Physiol., 177, 168-180 .